5-hydroxymethyl-dUMP + H2O = 5-hydroxymethyluracil + 2-deoxy-D-ribose 5-phosphate
Rhea reaction RHEA:77099

Left side:
- 5-hydroxymethyl-dUMP [5-hydroxymethyluridine-2'-deoxy-5'-phosphate(2−)]: CHEBI:90409; formula C10H13N2O9P, charge -2; SMILES O=c1[nH]c(=O)n([C@H]2C[C@H](O)[C@@H](COP(=O)([O-])[O-])O2)cc1CO
- H2O [water]: CHEBI:15377; formula H2O, charge 0; SMILES O
Right side:
- 5-hydroxymethyluracil: CHEBI:16964; formula C5H6N2O3, charge 0; SMILES O=c1[nH]cc(CO)c(=O)[nH]1
- 2-deoxy-D-ribose 5-phosphate [2-deoxy-D-ribofuranose 5-phosphate(2−)]: CHEBI:62877; formula C5H9O7P, charge -2; SMILES O=P([O-])([O-])OC[C@H]1OC(O)C[C@@H]1O
Reaction SMILES (left to right): O=C1NC(=O)N([C@H]2C[C@H](O)[C@@H](COP(=O)([O-])[O-])O2)C=C1CO.[H]O[H]>>O=C1NC=C(CO)C(=O)N1.O=P([O-])([O-])OC[C@H]1OC(O)C[C@@H]1O
Status: approved, chemically balanced.
Gene Ontology function: GO:0070694 5-hydroxymethyl-dUMP N-hydrolase activity
Specific form of: a pyrimidine 2'-deoxyribonucleoside 5'-phosphate + H2O = a pyrimidine nucleobase + 2-deoxy-D-ribose 5-phosphate (RHEA:57852)

Enzymes curated in Swiss-Prot (7 proteins, 7 organisms):
- Homo sapiens (Human): DNPH1, 5-hydroxymethyl-dUMP N-hydrolase (O43598; physiological direction left-to-right; experimental; PMID:33833118, PMID:37142196)
- Branchiostoma floridae (Florida lancelet) (Amphioxus): BRAFLDRAFT_288561, 5-hydroxymethyl-dUMP N-hydrolase (B6PLN3; physiological direction left-to-right; by similarity)
- Danio rerio (Zebrafish) (Brachydanio rerio): dnph1, 5-hydroxymethyl-dUMP N-hydrolase (B8A556; physiological direction left-to-right; by similarity)
- Esox lucius (Northern pike): dnph1, 5-hydroxymethyl-dUMP N-hydrolase (C1BW56; physiological direction left-to-right; by similarity)
- Mus musculus (Mouse): Dnph1, 5-hydroxymethyl-dUMP N-hydrolase (Q80VJ3; physiological direction left-to-right; by similarity)
- Rattus norvegicus (Rat): Dnph1, 5-hydroxymethyl-dUMP N-hydrolase (O35820; physiological direction left-to-right; by similarity)
- Tetraodon nigroviridis (Spotted green pufferfish) (Chelonodon nigroviridis): dnph1, 5-hydroxymethyl-dUMP N-hydrolase (Q4S2L4; physiological direction left-to-right; by similarity)

Literature: PMID:33833118
